Reaction: Fuc-alpha1->2Gal-beta1->3GlcNAc-beta1->3Gal-beta1->4Glc-beta1-1'Cer + GDP = Lc4Cer + GDP-L-fucose
Not balanced or not checked.
Compounds:
- Fuc-alpha1->2Gal-beta1->3GlcNAc-beta1->3Gal-beta1->4Glc-beta1-1'Cer (MNXM1089016; biggM:M02195), C51H89N2O27*, charge 0, SMILES [*]C(=O)N[C@@H](CO[C@@H]1O[C@H](CO)[C@@H](O[C@@H]2O[C@H](CO)[C@H](O[C@@H]3O[C@H](CO)[C@@H](O)[C@H](O[C@@H]4O[C@H](CO)[C@H](O)[C@H](O)[C@H]4O[C@@H]4O[C@@H](C)[C@@H](O)[C@@H](O)[C@@H]4O)[C@H]3NC(C)=O)[C@H](O)[C@H]2O)[C@H](O)[C@H]1O)[C@H](O)/C=C/CCCCCCCCCCCCC
- GDP (MNXM1103285; chebi:58189), C10H12N5O11P2, charge -3, SMILES NC1=NC2=C(N=CN2[C@@H]2O[C@H](COP(=O)([O-])OP(=O)([O-])[O-])[C@@H](O)[C@H]2O)C(=O)N1
- Lc4Cer (MNXM1103928; biggM:galacglcgalgluside_hs), C45H79N2O23*, charge 0, SMILES [*]C(=O)N[C@@H](CO[C@@H]1O[C@H](CO)[C@@H](O[C@@H]2O[C@H](CO)[C@H](O)[C@H](O[C@@H]3O[C@H](CO)[C@@H](O)[C@H](O[C@@H]4O[C@H](CO)[C@H](O)[C@H](O)[C@H]4O)[C@H]3NC(C)=O)[C@H]2O)[C@H](O)[C@H]1O)[C@H](O)/C=C/CCCCCCCCCCCCC
- GDP-L-fucose (MNXM1364175; chebi:17009), C16H25N5O15P2, charge 0, SMILES C[C@@H]1OC(OP(=O)(O)OP(=O)(O)OC[C@H]2O[C@@H](N3C=NC4=C3N=C(N)NC4=O)[C@H](O)[C@@H]2O)[C@@H](O)[C@H](O)[C@@H]1O

The same reaction in each source database:
- BiGG: GDP C10H12N5O11P2 + H+ + Fuc-alpha1->2Gal-beta1->3GlcNAc-beta1->3Gal-beta1->4Glc-beta1-1'Cer = GDP-L-fucose + Lc4Cer

Names: Galactoside 2-Alpha-L-Fucosyltransferase

Source identifiers: BiGG HMR_0864
MetaNetX MNXR158387
